rhododendrol
Mus musculus, Comparative Toxicogenomics Database, MeSH C115945

Rhododendrol results in increased expression of mRNA:
- Ddit3, Gadd45a (PMID 26867644)

Rhododendrol results in decreased expression of protein:
- Gpx1 (PMID 26867644)

Interactions in context:
- Acetylcysteine inhibits the reaction [rhododendrol results in increased expression of GADD45A mRNA] (PMID 26867644)
- Acetylcysteine inhibits the reaction [rhododendrol results in decreased expression of GPX1 protein] (PMID 26867644)

Effects on cell and tissue processes:
- Acetylcysteine inhibits the reaction [rhododendrol results in increased positive regulation of cell death], in Melanocytes, Cell Line, Tumor (PMID 26867644)
- rhododendrol results in increased positive regulation of cell death, in Melanocytes, Cell Line, Tumor (PMID 26867644)
- Acetylcysteine inhibits the reaction [rhododendrol results in increased positive regulation of reactive oxygen species biosynthetic process], in Melanocytes, Cell Line, Tumor (PMID 26867644)
- rhododendrol results in increased positive regulation of reactive oxygen species biosynthetic process, in Melanocytes, Cell Line, Tumor (PMID 26867644)
